MNXR182952: Acyl-CoA:2-acylglycerol O-acyltransferase

Reaction: CoA + 1,2-Diacyl-sn-glycerol = 2-Glyceride + Dehydroacyl-CoA
Not balanced or not checked.
Compounds:
- CoA (MNXM727276; chebi:57287), C21H32N7O16P3S, charge -4, SMILES CC(C)(COP(=O)([O-])OP(=O)([O-])OC[C@H]1O[C@@H](N2C=NC3=C2N=CN=C3N)[C@H](O)[C@@H]1OP(=O)([O-])[O-])[C@@H](O)C(=O)NCCC(=O)NCCS
- 1,2-Diacyl-sn-glycerol (MNXM738572; seedM:cpd19004), C5H6O5*2, charge 0, SMILES [*]C(=O)OCC(CO)OC([*])=O
- 2-Glyceride (MNXM734333; seedM:cpd01431), C4H7O4*, charge 0, SMILES [*]C(=O)OC(CO)CO
- Dehydroacyl-CoA (MNXM741125; seedM:cpd11707), C24H33N7O17P3S*, charge -4, SMILES [*]/C=C/C(=O)SCCNC(=O)CCNC(=O)[C@H](O)C(C)(C)COP(=O)([O-])OP(=O)([O-])OC[C@H]1O[C@@H](N2C=NC3=C(N)N=CN=C32)[C@H](O)[C@@H]1OP(=O)([O-])[O-]

The same reaction in each source database:
- ModelSEED rxn39427 (Acyl-CoA:2-acylglycerol O-acyltransferase): 2-Glyceride + Dehydroacyl-CoA = CoA + 1,2-Diacyl-sn-glycerol
